Organism: Homo sapiens
Source: CellChatDB, pathway

Members (9):
ADGRB1, ADGRB2, ADGRB3, C1QL1, C1QL2, C1QL3, C1QL4, RTN4R, TAX1BP3

Category: ADGRB